Reactions with no subsystem in Pseudomonas aeruginosa UCBPP-PA14 (part 2 of 5)
Subsystem of Pseudomonas aeruginosa PA14 (BioModels MODEL2205090001), a genome-scale metabolic model of Pseudomonas aeruginosa UCBPP-PA14. It holds 573 reactions and 392 genes.

98. Phosphatidylserine syntase (n-C18:1) (PSSA181), EC 2.7.8.8
   CDP-1,2-dioctadec-11-enoylglycerol + L-Serine → CMP + H+ + Phosphatidylserine (dioctadec-11-enoyl, n-C18:1)  (cytosol)
   Genes: PA14_62120

99. Phosphatidylserine decarboxylase (n-C18:1) (PSD181), EC 4.1.1.65
   H+ + Phosphatidylserine (dioctadec-11-enoyl, n-C18:1) → CO2 + Phosphatidylethanolamine (dioctadec-11-enoyl, n-C18:1)  (cytosol)
   Genes: PA14_65500

100. Phosphatidate phosphatase (n-C18:1) (PAPA181)
   H2O + 1,2-dioctadec-11-enoyl-sn-glycerol 3-phosphate → 1,2-Diacyl-sn-glycerol (dioctadec-11-enoyl, n-C18:1) + Phosphate  (cytosol)

101. Diacylglycerol kinase (n-C18:1) (DAGK181), EC 2.7.1.107
   1,2-Diacyl-sn-glycerol (dioctadec-11-enoyl, n-C18:1) + ATP → ADP + H+ + 1,2-dioctadec-11-enoyl-sn-glycerol 3-phosphate  (cytosol)
   Genes: PA14_17675

102. Glycerol-3-phosphate acyltransferase (C18:1) (G3PAT181), EC 2.3.1.15
   Glycerol 3-phosphate + Cis-octadec-11-enoyl-[acyl-carrier protein] (n-C18:1) → 1-octadec-11-enoyl-sn-glycerol 3-phosphate + Acyl carrier protein  (cytosol)
   Genes: PA14_16860

103. Acyl-phosphate:glycerol-3-phosphate acyltransferase (C16:1) (APG3PAT161), EC 2.3.1.15
   Glycerol 3-phosphate + Hexadecanoyl-phosphate (n-C16:1) → 1-hexadec-9-enoyl-sn-glycerol 3-phosphate + H+ + Phosphate  (cytosol)
   Genes: PA14_07580

104. 1-hexadec-7-enoyl-sn-glycerol 3-phosphate O-acyltransferase (n-C16:1) (AGPAT161), EC 2.3.1.51
   1-hexadec-9-enoyl-sn-glycerol 3-phosphate + Cis-hexadec-9-enoyl-[acyl-carrier protein] (n-C16:1) → Acyl carrier protein + 1,2-dihexadec-9-enoyl-sn-glycerol 3-phosphate  (cytosol)
   Genes: PA14_00060 or PA14_56570

105. CDP-diacylglycerol synthetase (n-C16:1) (DASYN161), EC 2.7.7.41
   CTP + H+ + 1,2-dihexadec-9-enoyl-sn-glycerol 3-phosphate → CDP-1,2-dihexadec-9-enoylglycerol + Diphosphate  (cytosol)
   Genes: PA14_17120

106. Phosphatidylglycerol synthase (n-C16:1) (PGSA161), EC 2.7.8.5
   CDP-1,2-dihexadec-9-enoylglycerol + Glycerol 3-phosphate → CMP + H+ + Phosphatidylglycerophosphate (dihexadec-9-enoyl, n-C16:1)  (cytosol)
   Genes: PA14_30670

107. Phosphatidylglycerol phosphate phosphatase (n-C16:1) (PGPP161), EC 3.1.3.27
   H2O + Phosphatidylglycerophosphate (dihexadec-9-enoyl, n-C16:1) → Phosphatidylglycerol (dihexadec-9-enoyl, n-C16:1) + Phosphate  (cytosol)
   Genes: PA14_11470

108. Phosphatidylserine syntase (n-C16:1) (PSSA161), EC 2.7.8.8
   CDP-1,2-dihexadec-9-enoylglycerol + L-Serine → CMP + H+ + Phosphatidylserine (dihexadec-9-enoyl, n-C16:1)  (cytosol)
   Genes: PA14_62120

109. Phosphatidylserine decarboxylase (n-C16:1) (PSD161), EC 4.1.1.65
   H+ + Phosphatidylserine (dihexadec-9-enoyl, n-C16:1) → CO2 + Phosphatidylethanolamine (dihexadec-9enoyl, n-C16:1)  (cytosol)
   Genes: PA14_65500

110. Phosphatidate phosphatase (n-C16:1) (PAPA161)
   H2O + 1,2-dihexadec-9-enoyl-sn-glycerol 3-phosphate → 1,2-Diacyl-sn-glycerol (dihexadec-9-enoyl, n-C16:1) + Phosphate  (cytosol)

111. Diacylglycerol kinase (n-C16:1) (DAGK161), EC 2.7.1.107
   1,2-Diacyl-sn-glycerol (dihexadec-9-enoyl, n-C16:1) + ATP → ADP + H+ + 1,2-dihexadec-9-enoyl-sn-glycerol 3-phosphate  (cytosol)
   Genes: PA14_17675

112. Acylphosphatase (C16:1) (APH161), EC 3.6.1.7
   H2O + Hexadecanoyl-phosphate (n-C16:1) → 2 H+ + Hexadecenoate (n-C16:1) + Phosphate  (cytosol)
   Genes: PA14_51920

113. Fatty acid  CoA ligase  hexadecenoate (FACOAL161), EC 6.2.1.-, 6.2.1.3
   ATP + Coenzyme A + Hexadecenoate (n-C16:1) → AMP + Hexadecenoyl-CoA (n-C16:1CoA) + Diphosphate  (cytosol)
   Genes: PA14_21370 or PA14_21340 or PA14_31470 or PA14_13110 or PA14_48600 or PA14_43610

114. 3-cis-2-trans-enoyl-CoA isomerase (CTECOAI7), EC 5.3.3.8, 1.1.1.35, 4.2.1.17, 5.1.2.3
   Hexadecenoyl-CoA (n-C16:1CoA) ⇌ Trans-Hexadec-2-enoyl-CoA  (cytosol)
   Genes: PA14_25080

115. Fatty-acid-CoA thioesterase (hexadecenoate) (FACOAE161), EC 3.1.2.-
   H2O + Hexadecenoyl-CoA (n-C16:1CoA) → Coenzyme A + H+ + Hexadecenoate (n-C16:1)  (cytosol)
   Genes: PA14_12870

116. Fatty-acyl-ACP hydrolase (FA161ACPHi), EC 3.1.2.14
   H2O + Cis-hexadec-9-enoyl-[acyl-carrier protein] (n-C16:1) → Acyl carrier protein + H+ + Hexadecenoate (n-C16:1)  (cytosol)
   Genes: PA14_56600

117. Glycerol-3-phosphate acyltransferase (C16:1) (G3PAT161), EC 2.3.1.15
   Glycerol 3-phosphate + Cis-hexadec-9-enoyl-[acyl-carrier protein] (n-C16:1) → 1-hexadec-9-enoyl-sn-glycerol 3-phosphate + Acyl carrier protein  (cytosol)
   Genes: PA14_16860

118. Acyl-(acyl carrier protein):phosphate acyltransferase (C16:0) (ACPPAT160), EC 2.3.1.15
   H+ + Palmitoyl-ACP (n-C16:0ACP) + Phosphate → Acyl carrier protein + Hexadecanoyl-phosphate (n-C16:0)  (cytosol)
   Genes: PA14_25670 and PA14_25640

119. Acyl-phosphate:glycerol-3-phosphate acyltransferase (C16:0) (APG3PAT160), EC 2.3.1.15
   Glycerol 3-phosphate + Hexadecanoyl-phosphate (n-C16:0) → 1-hexadecanoyl-sn-glycerol 3-phosphate + H+ + Phosphate  (cytosol)
   Genes: PA14_07580

120. 1-hexadecanoyl-sn-glycerol 3-phosphate O-acyltransferase (n-C16:0) (AGPAT160), EC 2.3.1.51
   1-hexadecanoyl-sn-glycerol 3-phosphate + Palmitoyl-ACP (n-C16:0ACP) → Acyl carrier protein + 1,2-dihexadecanoyl-sn-glycerol 3-phosphate  (cytosol)
   Genes: PA14_00060 or PA14_56570

121. CDP-diacylglycerol synthetase (n-C16:0) (DASYN160), EC 2.7.7.41
   CTP + H+ + 1,2-dihexadecanoyl-sn-glycerol 3-phosphate → CDP-1,2-dihexadecanoylglycerol + Diphosphate  (cytosol)
   Genes: PA14_17120

122. Phosphatidylglycerol synthase (n-C16:0) (PGSA160), EC 2.7.8.5
   CDP-1,2-dihexadecanoylglycerol + Glycerol 3-phosphate → CMP + H+ + Phosphatidylglycerophosphate (dihexadecanoyl, n-C16:0)  (cytosol)
   Genes: PA14_30670

123. Phosphatidylglycerol phosphate phosphatase (n-C16:0) (PGPP160), EC 3.1.3.27
   H2O + Phosphatidylglycerophosphate (dihexadecanoyl, n-C16:0) → Phosphatidylglycerol (dihexadecanoyl, n-C16:0) + Phosphate  (cytosol)
   Genes: PA14_11470

124. Phosphatidylserine syntase (n-C16:0) (PSSA160), EC 2.7.8.8
   CDP-1,2-dihexadecanoylglycerol + L-Serine → CMP + H+ + Phosphatidylserine (dihexadecanoyl, n-C16:0)  (cytosol)
   Genes: PA14_62120

125. Phosphatidylserine decarboxylase (n-C16:0) (PSD160), EC 4.1.1.65
   H+ + Phosphatidylserine (dihexadecanoyl, n-C16:0) → CO2 + Phosphatidylethanolamine (dihexadecanoyl, n-C16:0)  (cytosol)
   Genes: PA14_65500

126. Acylphosphatase (C16:0) (APH160), EC 3.6.1.7
   H2O + Hexadecanoyl-phosphate (n-C16:0) → 2 H+ + Hexadecanoate (n-C16:0) + Phosphate  (cytosol)
   Genes: PA14_51920

127. Fatty-acyl-ACP hydrolase (FA160ACPHi), EC 3.1.2.14
   H2O + Palmitoyl-ACP (n-C16:0ACP) → Acyl carrier protein + H+ + Hexadecanoate (n-C16:0)  (cytosol)
   Genes: PA14_56600

128. Glycerol-3-phosphate acyltransferase (C16:0) (G3PAT160), EC 2.3.1.15
   Glycerol 3-phosphate + Palmitoyl-ACP (n-C16:0ACP) → 1-hexadecanoyl-sn-glycerol 3-phosphate + Acyl carrier protein  (cytosol)
   Genes: PA14_16860

129. Acyl-phosphate:glycerol-3-phosphate acyltransferase (C18:1) (APG3PAT181), EC 2.3.1.15
   Glycerol 3-phosphate + Octadecanoyl-phosphate (n-C18:1) → 1-octadec-11-enoyl-sn-glycerol 3-phosphate + H+ + Phosphate  (cytosol)
   Genes: PA14_07580

130. Acylphosphatase (C18:1) (APH181), EC 3.6.1.7
   H2O + Octadecanoyl-phosphate (n-C18:1) → 2 H+ + Octadecenoate (n-C18:1) + Phosphate  (cytosol)
   Genes: PA14_51920

131. Fatty acid  CoA ligase  octadecenoate (FACOAL181), EC 6.2.1.-, 6.2.1.3
   ATP + Coenzyme A + Octadecenoate (n-C18:1) → AMP + Octadecenoyl-CoA (n-C18:1CoA) + Diphosphate  (cytosol)
   Genes: PA14_21370 or PA14_21340 or PA14_31470 or PA14_13110 or PA14_48600 or PA14_43610

132. 3-cis-2-trans-enoyl-CoA isomerase (CTECOAI8), EC 5.3.3.8, 1.1.1.35, 4.2.1.17, 5.1.2.3
   Octadecenoyl-CoA (n-C18:1CoA) ⇌ Trans-Octadec-2-enoyl-CoA  (cytosol)
   Genes: PA14_25080

133. Acyl-CoA dehydrogenase (octadecanoyl-CoA) (ACOAD8f), EC 1.3.99.-
   Flavin adenine dinucleotide oxidized + Stearoyl-CoA (n-C18:0CoA) ⇌ Flavin adenine dinucleotide reduced + Trans-Octadec-2-enoyl-CoA  (cytosol)
   Genes: PA14_27730 or PA14_06600

134. 3-hydroxyacyl-CoA dehydratase (3-hydroxyoctadecanoyl-CoA) (ECOAH8), EC 4.2.1.134, 4.2.1.17, 1.1.1.35, 5.1.2.3, 5.3.3.8
   (S)-3-Hydroxyoctadecanoyl-CoA ⇌ H2O + Trans-Octadec-2-enoyl-CoA  (cytosol)
   Genes: PA14_25080 or PA14_68530 or PA14_54640 or PA14_42080 or PA14_41950 or PA14_56250

135. Fatty-acid-CoA thioesterase (octadecenoate) (FACOAE181), EC 3.1.2.-
   H2O + Octadecenoyl-CoA (n-C18:1CoA) → Coenzyme A + H+ + Octadecenoate (n-C18:1)  (cytosol)
   Genes: PA14_12870

136. Acyl-(acyl carrier protein):phosphate acyltransferase (C14:1) (ACPPAT141), EC 2.3.1.15
   H+ + Phosphate + Cis-tetradec-7-enoyl-[acyl-carrier protein] (n-C14:1) → Acyl carrier protein + Tetradecanoyl-phosphate (n-C14:1)  (cytosol)
   Genes: PA14_25670 and PA14_25640

137. Acyl-phosphate:glycerol-3-phosphate acyltransferase (C14:1) (APG3PAT141), EC 2.3.1.15
   Glycerol 3-phosphate + Tetradecanoyl-phosphate (n-C14:1) → 1-tetradec-7-enoyl-sn-glycerol 3-phosphate + H+ + Phosphate  (cytosol)
   Genes: PA14_07580

138. 1-tetradec-7-enoyl-sn-glycerol 3-phosphate O-acyltransferase (n-C14:1) (AGPAT141), EC 2.3.1.51
   1-tetradec-7-enoyl-sn-glycerol 3-phosphate + Cis-tetradec-7-enoyl-[acyl-carrier protein] (n-C14:1) → Acyl carrier protein + 1,2-ditetradec-7-enoyl-sn-glycerol 3-phosphate  (cytosol)
   Genes: PA14_00060 or PA14_56570

139. CDP-diacylglycerol synthetase (n-C14:1) (DASYN141), EC 2.7.7.41
   CTP + H+ + 1,2-ditetradec-7-enoyl-sn-glycerol 3-phosphate → CDP-1,2-ditetradec-7-enoylglycerol + Diphosphate  (cytosol)
   Genes: PA14_17120

140. Phosphatidylglycerol synthase (n-C14:1) (PGSA141), EC 2.7.8.5
   CDP-1,2-ditetradec-7-enoylglycerol + Glycerol 3-phosphate → CMP + H+ + Phosphatidylglycerophosphate (ditetradec-7-enoyl, n-C14:1)  (cytosol)
   Genes: PA14_30670

141. Phosphatidylserine syntase (n-C14:1) (PSSA141), EC 2.7.8.8
   CDP-1,2-ditetradec-7-enoylglycerol + L-Serine → CMP + H+ + Phosphatidylserine (ditetradec-7-enoyl, n-C14:1)  (cytosol)
   Genes: PA14_62120

142. Phosphatidylserine decarboxylase (n-C14:1) (PSD141), EC 4.1.1.65
   Phosphatidylserine (ditetradec-7-enoyl, n-C14:1) + H+ → CO2 + Phosphatidylethanolamine (ditetradec-7-enoyl, n-C14:1)  (cytosol)
   Genes: PA14_65500

143. Acylphosphatase (C14:1) (APH141), EC 3.6.1.7
   H2O + Tetradecanoyl-phosphate (n-C14:1) → 2 H+ + Phosphate + Tetradecenoate (n-C14:1)  (cytosol)
   Genes: PA14_51920

144. Fatty-acyl-ACP hydrolase (FA141ACPHi), EC 3.1.2.14
   H2O + Cis-tetradec-7-enoyl-[acyl-carrier protein] (n-C14:1) → Acyl carrier protein + H+ + Tetradecenoate (n-C14:1)  (cytosol)
   Genes: PA14_56600

145. Glycerol-3-phosphate acyltransferase (C14:1) (G3PAT141), EC 2.3.1.15
   Glycerol 3-phosphate + Cis-tetradec-7-enoyl-[acyl-carrier protein] (n-C14:1) → 1-tetradec-7-enoyl-sn-glycerol 3-phosphate + Acyl carrier protein  (cytosol)
   Genes: PA14_16860

146. Acyl-(acyl carrier protein):phosphate acyltransferase (C14:0) (ACPPAT140), EC 2.3.1.15
   H+ + Myristoyl-ACP (n-C14:0ACP) + Phosphate → Acyl carrier protein + Tetradecanoyl-phosphate (n-C14:0)  (cytosol)
   Genes: PA14_25670 and PA14_25640

147. Acyl-phosphate:glycerol-3-phosphate acyltransferase (C14:0) (APG3PAT140), EC 2.3.1.15
   Glycerol 3-phosphate + Tetradecanoyl-phosphate (n-C14:0) → 1-tetradecanoyl-sn-glycerol 3-phosphate + H+ + Phosphate  (cytosol)
   Genes: PA14_07580

148. 1-tetradecanoyl-sn-glycerol 3-phosphate O-acyltransferase (n-C14:0) (AGPAT140), EC 2.3.1.51
   1-tetradecanoyl-sn-glycerol 3-phosphate + Myristoyl-ACP (n-C14:0ACP) → Acyl carrier protein + 1,2-ditetradecanoyl-sn-glycerol 3-phosphate  (cytosol)
   Genes: PA14_00060 or PA14_56570

149. CDP-diacylglycerol synthetase (n-C14:0) (DASYN140), EC 2.7.7.41
   CTP + H+ + 1,2-ditetradecanoyl-sn-glycerol 3-phosphate → CDP-1,2-ditetradecanoylglycerol + Diphosphate  (cytosol)
   Genes: PA14_17120

150. Phosphatidylglycerol synthase (n-C14:0) (PGSA140), EC 2.7.8.5
   CDP-1,2-ditetradecanoylglycerol + Glycerol 3-phosphate → CMP + H+ + Phosphatidylglycerophosphate (ditetradecanoyl, n-C14:0)  (cytosol)
   Genes: PA14_30670

151. Phosphatidylserine syntase (n-C14:0) (PSSA140), EC 2.7.8.8
   CDP-1,2-ditetradecanoylglycerol + L-Serine → CMP + H+ + Phosphatidylserine (ditetradecanoyl, n-C14:0)  (cytosol)
   Genes: PA14_62120

152. Phosphatidylserine decarboxylase (n-C14:0) (PSD140), EC 4.1.1.65
   Phosphatidylserine (ditetradecanoyl, n-C14:0) + H+ → CO2 + Phosphatidylethanolamine (ditetradecanoyl, n-C14:0)  (cytosol)
   Genes: PA14_65500

153. Acylphosphatase (C14:0) (APH140), EC 3.6.1.7
   H2O + Tetradecanoyl-phosphate (n-C14:0) → 2 H+ + Phosphate + Tetradecanoate (n-C14:0)  (cytosol)
   Genes: PA14_51920

154. Fatty acid  CoA ligase  tetradecanoate (FACOAL140), EC 6.2.1.-, 6.2.1.3
   ATP + Coenzyme A + Tetradecanoate (n-C14:0) → AMP + Diphosphate + Tetradecanoyl-CoA (n-C14:0CoA)  (cytosol)
   Genes: PA14_21370 or PA14_21340 or PA14_31470 or PA14_13110 or PA14_48600 or PA14_43610

155. Fatty-acid-CoA thioesterase (tetradecanoate) (FACOAE140), EC 3.1.2.2, 3.1.2.-
   H2O + Tetradecanoyl-CoA (n-C14:0CoA) → Coenzyme A + H+ + Tetradecanoate (n-C14:0)  (cytosol)
   Genes: PA14_12870

156. Fatty-acyl-ACP hydrolase (FA140ACPHi), EC 3.1.2.14
   H2O + Myristoyl-ACP (n-C14:0ACP) → Acyl carrier protein + H+ + Tetradecanoate (n-C14:0)  (cytosol)
   Genes: PA14_56600

157. Glycerol-3-phosphate acyltransferase (C14:0) (G3PAT140), EC 2.3.1.15
   Glycerol 3-phosphate + Myristoyl-ACP (n-C14:0ACP) → 1-tetradecanoyl-sn-glycerol 3-phosphate + Acyl carrier protein  (cytosol)
   Genes: PA14_16860

158. 3R  3 Hydroxyacyl CoANADP oxidoreductase (RHACOAR80), EC 1.1.1.36, 1.1.1.100
   3-Oxooctanoyl-CoA + H+ + Nicotinamide adenine dinucleotide phosphate - reduced ⇌ Nicotinamide adenine dinucleotide phosphate + (R)-Hydroxyoctanoyl-CoA  (cytosol)
   Genes: PA14_25660

159. 3R  3 Hydroxyacyl CoANADP oxidoreductase (RHACOAR60), EC 1.1.1.36, 1.1.1.100
   3-Oxohexanoyl-CoA + H+ + Nicotinamide adenine dinucleotide phosphate - reduced ⇌ Nicotinamide adenine dinucleotide phosphate + (R)-Hydroxyhexanoyl-CoA  (cytosol)
   Genes: PA14_25660

160. 3R  3 Hydroxyacyl CoANADP oxidoreductase (RHACOAR140), EC 1.1.1.36, 1.1.1.100
   3-Oxotetradecanoyl-CoA + H+ + Nicotinamide adenine dinucleotide phosphate - reduced ⇌ Nicotinamide adenine dinucleotide phosphate + (R)-3-hydroxytetradecanoyl-coa  (cytosol)
   Genes: PA14_25660

161. R  Hydroxyacyl CoANADP oxidoreductase (RHACOAR120), EC 1.1.1.100
   3-Oxododecanoyl-CoA + H+ + Nicotinamide adenine dinucleotide phosphate - reduced ⇌ Nicotinamide adenine dinucleotide phosphate + (R)-3-Hydroxydodecanoyl-CoA  (cytosol)
   Genes: PA14_25660

162. 3R  3 Hydroxyacyl CoANADP oxidoreductase (RHACOAR100), EC 1.1.1.36, 1.1.1.100
   3-Oxodecanoyl-CoA + H+ + Nicotinamide adenine dinucleotide phosphate - reduced ⇌ Nicotinamide adenine dinucleotide phosphate + (R)-Hydroxydecanoyl-CoA  (cytosol)
   Genes: PA14_25660

163. 3-hydroxyisobutyryl-CoA hydrolase (3HBCOAHL), EC 3.1.2.4
   H2O + (S)-3-Hydroxyisobutyryl-CoA → Coenzyme A + H+ + 3-Hydroxy-2-methylpropanoate  (cytosol)

164. 3-hydroxyisobutyrate dehydrogenase (HIBDkt), EC 1.1.1.35, 1.1.1.31, 1.1.1.387
   Nicotinamide adenine dinucleotide + 3-Hydroxy-2-methylpropanoate → H+ + Nicotinamide adenine dinucleotide - reduced + (S)-Methylmalonate semialdehyde  (cytosol)
   Genes: PA14_18140 or PA14_54670 or PA14_36270

165. 3-oxoacyl-[acyl-carrier-protein] reductase (n-C4:0) (3OAR40), EC 1.1.1.100
   Acetoacetyl-ACP + H+ + Nicotinamide adenine dinucleotide phosphate - reduced ⇌ (3R)-3-Hydroxyacyl-[acyl-carrier protein] + Nicotinamide adenine dinucleotide phosphate  (cytosol)
   Genes: PA14_25660

166. 3-hydroxyacyl-[acyl-carrier-protein] dehydratase (n-C4:0) (3HAD40), EC 4.2.1.58, 4.2.1.59
   (3R)-3-Hydroxyacyl-[acyl-carrier protein] → But-2-enoyl-[acyl-carrier protein] + H2O  (cytosol)
   Genes: PA14_17190

167. Enoyl-[acyl-carrier-protein] reductase (NADH) (n-C4:0) (EAR40x), EC 2.3.1.-, 1.3.1.10, 1.3.1.9
   But-2-enoyl-[acyl-carrier protein] + H+ + Nicotinamide adenine dinucleotide - reduced → Butyryl-ACP (n-C4:0ACP) + Nicotinamide adenine dinucleotide  (cytosol)
   Genes: PA14_41170

168. 3-oxoacyl-[acyl-carrier-protein] synthase (n-C6:0) (3OAS60), EC 2.3.1.86, 2.3.1.179, 2.3.1.41
   Butyryl-ACP (n-C4:0ACP) + H+ + Malonyl-[acyl-carrier protein] → 3-Oxohexanoyl-[acyl-carrier protein] + Acyl carrier protein + CO2  (cytosol)
   Genes: PA14_25690 or PA14_43690 or PA14_46490

169. Acetate-CoA ligase (ADP-forming) (ACCOAL), EC 6.2.1.13, 6.2.1.1, 6.2.1.17
   ATP + Coenzyme A + Propionate (n-C3:0) → ADP + Phosphate + Propanoyl-CoA  (cytosol)
   Genes: PA14_52800 or PA14_18150

170. Acyl-CoA dehydrogenase (hexanoyl-CoA) (ACOAD2f), EC 1.3.99.3, 1.3.8.1, 1.3.99.-
   Flavin adenine dinucleotide oxidized + Hexanoyl-CoA (n-C6:0CoA) ⇌ Flavin adenine dinucleotide reduced + Trans-Hex-2-enoyl-CoA  (cytosol)
   Genes: PA14_31540 or PA14_27730 or PA14_68510 or PA14_66350

171. Acetyl-CoA synthase (propionate) (ACS2), EC 6.2.1.17
   ATP + Coenzyme A + Propionate (n-C3:0) → AMP + Propanoyl-CoA + Diphosphate  (cytosol)
   Genes: PA14_18150

172. ADK1irr, EC 2.7.4.3
   AMP + ATP → 2 ADP  (cytosol)
   Genes: PA14_16700

173. N-Acetyl-D-glucosamine(anhydrous)N-Acetylmuramyl-tetrapeptide amidase (AGM4PA)
   N-Acetyl-D-glucosamine(anhydrous)N-Acetylmuramyl-tetrapeptide + H2O → L-alanine-D-glutamate-meso-2,6-diaminoheptanedioate-D-alanine + N-Acetyl-D-glucosamine(anhydrous)N-Acetylmuramic acid  (cytosol)
   Genes: PA14_58670

174. Tetrapeptide L,D-carboxypeptidase (4PCP), EC 3.4.17.13
   L-alanine-D-glutamate-meso-2,6-diaminoheptanedioate-D-alanine + H2O → L-alanine-D-glutamate-meso-2,6-diaminoheptanedioate + D-Alanine  (cytosol)
   Genes: PA14_68670

175. UDP-N-acetylmuramate:L-alanyl-gamma-D-glutamyl-meso-diaminopimelate ligase (UM3PL), EC 6.3.2.-
   L-alanine-D-glutamate-meso-2,6-diaminoheptanedioate + ATP + UDP-N-acetylmuramate → ADP + H+ + Phosphate + UDP-N-acetylmuramoyl-L-alanyl-D-gamma-glutamyl-meso-2,6-diaminopimelate  (cytosol)
   Genes: PA14_11845

176. UDP-N-acetylmuramoyl-L-alanyl-D-glutamyl-meso-2,6-diaminopimeloyl-D-alanyl-D-alanine synthetase (UGMDDS), EC 6.3.2.10
   D-Alanyl-D-alanine + ATP + UDP-N-acetylmuramoyl-L-alanyl-D-gamma-glutamyl-meso-2,6-diaminopimelate → ADP + H+ + Phosphate + UDP-N-acetylmuramoyl-L-alanyl-D-glutamyl-meso-2,6-diaminopimeloyl-D-alanyl-D-alanine  (cytosol)
   Genes: PA14_57390

177. Phospho-N-acetylmuramoyl-pentapeptide-transferase (meso-2,6-diaminopimelate) (PAPPT3), EC 2.7.8.13
   Undecaprenyl phosphate + UDP-N-acetylmuramoyl-L-alanyl-D-glutamyl-meso-2,6-diaminopimeloyl-D-alanyl-D-alanine → Undecaprenyl-diphospho-N-acetylmuramoyl-L-alanyl-D-glutamyl-meso-2,6-diaminopimeloyl-D-alanyl-D-alanine + UMP  (cytosol)
   Genes: PA14_57380

178. D-Amino acid dehydrogenase (DAAD), EC 1.4.99.1, 1.4.99.-
   D-Alanine + Flavin adenine dinucleotide oxidized + H2O → Flavin adenine dinucleotide reduced + Ammonium + Pyruvate  (cytosol)
   Genes: PA14_67150 or PA14_70040

179. Dihydrodipicolinate synthase (DHDPS), EC 2.5.1.72, 4.3.3.7
   L-Aspartate 4-semialdehyde + Pyruvate → 2,3-Dihydrodipicolinate + H+ + 2 H2O  (cytosol)
   Genes: PA14_51270

180. Dihydrodipicolinate reductase (NADPH) (DHDPRy), EC 1.3.1.26, 1.17.1.8
   2,3-Dihydrodipicolinate + H+ + Nicotinamide adenine dinucleotide phosphate - reduced → Nicotinamide adenine dinucleotide phosphate + 2,3,4,5-Tetrahydrodipicolinate  (cytosol)
   Genes: PA14_62940

181. Pyruvate oxidase (POX), EC 1.2.5.1
   H2O + Pyruvate + Ubiquinone-8 → Acetate + CO2 + Ubiquinol-8  (cytosol)
   Genes: PA14_37340 or PA14_69925

182. Pyruvate oxidase (POX_q9), EC 1.2.5.1
   H2O + Pyruvate + Ubiquinone-9 → Acetate + CO2 + Ubiquinol-9  (cytosol)
   Genes: PA14_37340 or PA14_69925

183. PDHPYO, EC 1.8.1.4, 2.3.1.12, 1.2.4.1
   pyocyanin + Pyruvate + Coenzyme A + H+ → reduced pyocyanin + CO2 + Acetyl-CoA  (cytosol)
   Genes: PA14_66290 and PA14_66310 and PA14_63850 and PA14_19900 and PA14_19910

184. Acetyl-CoA C-acyltransferase (hexanoyl-CoA) (r) (ACACT3r), EC 2.3.1.9, 2.3.1.16
   Acetyl-CoA + Hexanoyl-CoA (n-C6:0CoA) ⇌ 3-Oxooctanoyl-CoA + Coenzyme A  (cytosol)
   Genes: PA14_25090 or PA14_26010

185. Acetyl-CoA acyltransferase (hexadecanoyl-CoA), (r) (ACACT8r), EC 2.3.1.16
   3-Oxooctadecanoyl-CoA + Coenzyme A ⇌ Acetyl-CoA + Palmitoyl-CoA (n-C16:0CoA)  (cytosol)
   Genes: PA14_25090 or PA14_26010

186. Acetyl-CoA:butyrate-CoA transferase (BUTCT), EC 2.8.3.8, 2.8.3.5
   Acetyl-CoA + Butyrate (n-C4:0) → Acetate + Butanoyl-CoA  (cytosol)
   Genes: PA14_38640 and PA14_38660

187. Glucosamine-1-phosphate N-acetyltransferase (G1PACT), EC 2.3.1.157, 2.3.1.4, 2.7.7.23
   Acetyl-CoA + D-Glucosamine 1-phosphate → N-Acetyl-D-glucosamine 1-phosphate + Coenzyme A + H+  (cytosol)
   Genes: PA14_73220

188. UDP-N-acetylglucosamine diphosphorylase (UAGDP), EC 2.7.7.23, 2.3.1.157
   N-Acetyl-D-glucosamine 1-phosphate + H+ + UTP → Diphosphate + UDP-N-acetyl-D-glucosamine  (cytosol)
   Genes: PA14_73220

189. UDP-N-acetylglucosamine:undecaprenylphosphate N-acetylglucosamine -1-phosphate transferase (ACGAMT), EC 2.4.1.-
   UDP-N-acetyl-D-glucosamine + Undecaprenyl phosphate → Undecaprenyl diphospho N-acetyl-glucosamine + UMP  (cytosol)
   Genes: PA14_23460

190. UDP D GlcNAc 4 6 dehydratase (UACGAMDH2)
   UDP-N-acetyl-D-glucosamine → UDP 2 acetamido 2 6 dideoxy D xylo 4 hexulose + H2O  (cytosol)
   Genes: PA14_23470

191. B-ketoacyl synthetase (octadecanoate) (KAS13), EC 2.3.1.41, 1.1.1.100, 1.3.1.10, 1.3.1.9, 2.3.1.179, 2.3.1.180, 2.3.1.39, 4.2.1.59
   Acetyl-CoA + 23 H+ + 8 Malonyl-CoA + 16 Nicotinamide adenine dinucleotide phosphate - reduced → 8 CO2 + 9 Coenzyme A + 7 H2O + 16 Nicotinamide adenine dinucleotide phosphate + Octadecanoate (n-C18:0)  (cytosol)
   Genes: (PA14_25650 and PA14_25690 and PA14_25660 and PA14_20950 and PA14_41170) or (PA14_25650 and PA14_25690 and PA14_25660 and PA14_17190)

192. Pyruvate dehydrogenase (dihydrolipoamide) reversible (PDHbr), EC 2.3.1.12, 2.3.1.168
   Coenzyme A + S-Acetyldihydrolipoamide ⇌ Acetyl-CoA + Dihydrolipoamide  (cytosol)
   Genes: PA14_66310

193. BKACEr
   Acetyl-CoA + 3 dehydrocarnitine ⇌ Acetoacetate + Glycine betaine coenzyme A  (cytosol)
   Genes: PA14_71150

194. Glycine betaine CoA thioesterase (GLYBCOAT), EC 2.8.3.5
   Glycine betaine coenzyme A + H2O → Coenzyme A + Glycine betaine + H+  (cytosol)
   Genes: PA14_38660 and PA14_38640

195. GLBOX
   Glycine betaine + Flavin adenine dinucleotide oxidized + H2O ⇌ N,N-Dimethylglycine + Formaldehyde + Flavin adenine dinucleotide reduced  (cytosol)
   Genes: PA14_71410 and PA14_71420

196. Dimethylglycine dehydrogenase (DMGDH2), EC 3.4.13.19
   N,N-Dimethylglycine + FMN + H2O ⇌ Reduced FMN + Formaldehyde + Sarcosine  (cytosol)
   Genes: PA14_71240 and PA14_71250 and PA14_71260 and PA14_71280

197. FMNH2-dependent monooxygenase (FDMO), EC 1.14.14.5
   Reduced FMN + Isethionic acid + O2 → FMN + Glycolaldehyde + H+ + H2O + Sulfite  (cytosol)
   Genes: PA14_19560 or PA14_12710 or PA14_30490

198. FMN reductase (FMNRx2), EC 1.5.1.39, 1.5.1.38
   FMN + H+ + Nicotinamide adenine dinucleotide phosphate - reduced → Reduced FMN + Nicotinamide adenine dinucleotide phosphate  (cytosol)
   Genes: PA14_19530 or PA14_34180

199. FMNH2-dependent monooxygenase (ethanesulfonate) (FDMO3), EC 1.14.14.5
   Ethanesulfonate + Reduced FMN + O2 → Acetaldehyde + FMN + H+ + H2O + Sulfite  (cytosol)
   Genes: PA14_19560 or PA14_34190

200. FMNH2-dependent monooxygenase (butanesulfonate) (FDMO4), EC 1.14.14.5
   Butanesulfonate + Reduced FMN + O2 → Butanal + FMN + H+ + H2O + Sulfite  (cytosol)
   Genes: PA14_19560 or PA14_34190

201. FMNH2-dependent monooxygenase (sulfoacetate) (FDMO6), EC 1.14.14.5
   Reduced FMN + O2 + Sulfoacetate → FMN + Glyoxylate + H+ + H2O + Sulfite  (cytosol)
   Genes: PA14_19560 or PA14_34190

202. AGODH
   Glyoxylate + Coenzyme A + Nicotinamide adenine dinucleotide phosphate ⇌ Oxalyl-CoA + Nicotinamide adenine dinucleotide phosphate - reduced + H+  (cytosol)

203. Formyl-CoA Transferase (FORCT), EC 2.8.3.16
   Formyl-CoA + Oxalate ⇌ Formate + Oxalyl-CoA  (cytosol)
   Genes: PA14_16130

204. GAR transformylase-T (GART), EC 2.1.2.-, 2.1.2.2
   ATP + Formate + N1-(5-Phospho-D-ribosyl)glycinamide → ADP + N2-Formyl-N1-(5-phospho-D-ribosyl)glycinamide + H+ + Phosphate  (cytosol)
   Genes: PA14_15890

205. Phosphoribosylformylglycinamidine synthase (PRFGS), EC 6.3.5.3
   ATP + N2-Formyl-N1-(5-phospho-D-ribosyl)glycinamide + L-Glutamine + H2O → ADP + 2-(Formamido)-N1-(5-phospho-D-ribosyl)acetamidine + L-Glutamate + H+ + Phosphate  (cytosol)
   Genes: PA14_15740

206. Phosphoribosylaminoimidazole synthase (PRAIS), EC 6.3.3.1
   ATP + 2-(Formamido)-N1-(5-phospho-D-ribosyl)acetamidine → ADP + 5-amino-1-(5-phospho-D-ribosyl)imidazole + 2 H+ + Phosphate  (cytosol)
   Genes: PA14_52040

207. Phosphoribosylaminoimidazole carboxylase (AIRCr), EC 4.1.1.21, 5.4.99.18, 6.3.4.18
   5-amino-1-(5-phospho-D-ribosyl)imidazole + CO2 ⇌ 5-amino-1-(5-phospho-D-ribosyl)imidazole-4-carboxylate + H+  (cytosol)
   Genes: PA14_71600 and PA14_71620

208. 4-amino-2-methyl-5-phosphomethylpyrimidine synthetase (AMPMS2), EC 4.1.99.17
   5-amino-1-(5-phospho-D-ribosyl)imidazole + H2O + Nicotinamide adenine dinucleotide → 4-Amino-2-methyl-5-phosphomethylpyrimidine + 2 Formate + 3 H+ + Nicotinamide adenine dinucleotide - reduced  (cytosol)
   Genes: PA14_65740

209. Phosphomethylpyrimidine kinase (PMPK), EC 2.7.4.7, 2.7.1.49
   4-Amino-2-methyl-5-phosphomethylpyrimidine + ATP → 2-Methyl-4-amino-5-hydroxymethylpyrimidine diphosphate + ADP  (cytosol)
   Genes: PA14_12410

210. 2-Methyl-4-amino-5-hydroxymethylpyrimidine diphosphatase (2MAHMP)
   2-Methyl-4-amino-5-hydroxymethylpyrimidine diphosphate + H2O → 4-Amino-2-methyl-5-phosphomethylpyrimidine + H+ + Phosphate  (cytosol)
   Genes: PA14_30160

211. FDHr, EC 1.2.1.2
   Formate + Nicotinamide adenine dinucleotide ⇌ CO2 + Nicotinamide adenine dinucleotide - reduced  (cytosol)
   Genes: PA14_63605 and PA14_63580 and PA14_63570 and PA14_63550

212. RNTR1_for, EC 1.17.4.2
   ATP + Formate + H+ → DATP + H2O + CO2  (cytosol)
   Genes: PA14_39690

213. RNTR2_for, EC 1.17.4.2
   GTP + Formate + H+ → DGTP + H2O + CO2  (cytosol)
   Genes: PA14_39690

214. RNTR3_for, EC 1.17.4.2
   CTP + Formate + H+ → DCTP + H2O + CO2  (cytosol)
   Genes: PA14_39690

215. RNTR4_for, EC 1.17.4.2
   UTP + Formate + H+ → DUTP + H2O + CO2  (cytosol)
   Genes: PA14_39690